MNXR155355: Carnitine Transport by Atb0

Reaction: (R)-carnitine (MNXM1105737) [side 1] + 2 Na(+) (MNXM27) [side 1] + chloride (MNXM735978) [side 1] = (R)-carnitine (MNXM1105737) [side 2] + 2 Na(+) (MNXM27) [side 2] + chloride (MNXM735978) [side 2]
Mass and charge balanced. Transport between compartments.

The same reaction in each source database:
- BiGG CRNATBtc (Carnitine Transport by Atb0): Chloride [cytosol] + L-Carnitine [cytosol] + 2 Sodium [cytosol] = Chloride [extracellular] + L-Carnitine [extracellular] + 2 Sodium [extracellular]
- Rhea 71291: (R)-carnitine(out) + chloride(out) + 2 Na(+)(out) = (R)-carnitine(in) + chloride(in) + 2 Na(+)(in)
